Receptor: Cd209a
Organism: Mus musculus
Protein name: CD209 antigen-like protein A

Ligands in cell-cell communication lists:
Grn (Progranulin): listed by LIANA mouse consensus, NicheNet v1; predicted
Ceacam1 (Cell adhesion molecule CEACAM1): listed by NicheNet v1; predicted
Ceacam2 (Cell adhesion molecule CEACAM2): listed by CellChatDB v2; CEACAM signalling; cell-cell contact; PMID 16282604, 16246332
Icam5 (Intercellular adhesion molecule 5): listed by CellChatDB v2; ICAM signalling; cell-cell contact; PMID 15795245